MNXR94978: 3-Sulfino-L-alanine carboxy-lyase

Reaction: 3-sulfino-L-alanine + H(+) = CO2 + hypotaurine
Mass and charge balanced.
EC numbers: 4.1.1.15 (glutamate decarboxylase); 4.1.1.29 (sulfinoalanine decarboxylase)

The same reaction in each source database:
- BiGG 3SALACBOXL (3-Sulfino-L-alanine carboxy-lyase): CO2 CO2 + Hypotaurine; 2-Aminoethanesulfinic acid = 3-Sulfino-L-alanine + H+
- BiGG 3SALACBOXL_cho (3-Sulfino-L-alanine carboxy-lyase): CO2 CO2 + Hypotaurine; 2-Aminoethanesulfinic acid = 3-Sulfino-L-alanine + 2 H+
- KEGG R02466 (3-sulfino-L-alanine carboxy-lyase): 3-Sulfino-L-alanine <=> Hypotaurine + CO2
- MetaCyc SULFINOALANINE-DECARBOXYLASE-RXN: H+ + 3-sulfino-L-alanine => hypotaurine + CO2
- Rhea 16877: 3-sulfino-L-alanine + H(+) = hypotaurine + CO2
- SABIO-RK 2399: 3-Sulfino-L-alanine = CO2 + Hypotaurine
- ModelSEED rxn01784 (3-Sulfino-L-alanine carboxy-lyase; 3-sulfino-L-alanine carboxy-lyase; 3-sulfino-L-alanine carboxy-lyase (hypotaurine-forming); CADCase/CSADCase; CSAD; L-cysteinesulfinic acid decarboxylase; R02466; cysteic decarboxylase; cysteine-sulfinate decarboxylase; cysteinesulfinate decarboxylase; cysteinesulfinic acid decarboxylase; sulfinoalanine decarboxylase; sulfoalanine decarboxylase): H+ + 3-Sulfinoalanine = CO2 + Hypotaurine
- VMH 3SALACBOXL: 2 h + 3-Sulfino-L-alanine => Carbon dioxide + Hypotaurine
